Mechanisms of cordycepin regulating human sperm capacitation
Cordycepin improves hyperactivation and acrosome reaction through adenosine receptors during human sperm capacitation in vitro. Lijun Shan, et al. Reprod Biol Endocrinol. 2024;22(NA). PMC11555834, F8

Schematic representation of the mechanisms of cordycepin regulating human sperm capacitation. (A) Chemical structure of adenosine. (B) Chemical structure of cordycepin. (C) Four subtypes of adenosine receptors (AdoRs) are expressed in human sperm. Cordycepin can bind to AdoRs and open downstream G protein-coupled receptor (GPCR) signaling pathways. A2a and A2b AdoRs couple with stimulatory Gs and activate the cyclic adenosine monophosphate/protein kinase A (cAMP/PKA) signaling pathway. A1 and A3 AdoRs coupled with inhibitory Gi, decreasing the level of cAMP and inhibiting PKA activity. A1 or A3 AdoRs also bind to Gq and Gα and activate the protein kinase C (PKC) signaling pathways. Finally, PKA and PKC indirectly cause sperm protein tyrosine phosphorylation and promote human sperm capacitation

Text mining of the figure suggests these Homo sapiens genes: HSPG2, PLCE1, PLCZ1, PLCB1, PLCB2, PLCB3, PLCB4, PLCD1, PLCD3, PLCD4, PLCG1, PLCG2, ADRA1D, IGKV2D-29, PRRT2, PRKCA, PRKCB, PRKCD, PRKCE, PRKCG, PRKCH, PRKCI, PRKCQ, PRKCZ, PRKD3, GNAO1, GNAI1, GNAI2, GNAI3, GNAT1, GNAT2, GNAT3, GNAZ, GNAS, GNAL, ADCY1, ADCY2, ADCY3, ADCY4, ADCY5, ADCY6, ADCY7, ADCY8, ADCY9, ADCY10, ATP8A2, PRKAR1A, PRKAR1B, PRKAR2A, PRKAR2B, PRKACA, PRKACB, PRKACG
